Transport systems of one family in the Transporter Classification Database (Ribosomally synthesized protein/peptide toxins/agonists that target channels and carriers).

Sea anemone peptide tau-AnmTx Ueq 12-1 of 45 aas. The 3-D NMR structure is known (5LAH_A) and reveals an uncommon fold (Logashina et al. 2017).
  Example: Tau-AnmTx Ueq 12-1 of Urticina eques
  Protein: C0HK29 - Cyclotide mela-2 - Melicytus latifolius (Norfolk Island mahoe) (Hymenanthera latifolia)

Cyclotide psyleio A of 29 aas.
  Example: Cyclotide psyleio A of Psychotria brachyceras
  Protein: C0HL24 - Cyclotide psyleio A - Psychotria brachyceras

Kalata-B15 of 29 aas.
  Example: Kalata-B15 of Oldenlandia affinis
  Protein: P85133 - Kalata-B15 - Oldenlandia affinis (Blue diamond flower) (Hedyotis affinis)

Name of this entry: The TRPA1-activating Peptide, Tx Ueg-12-1 (Tx-Ueg) Family (TC 8.B.33).